Curated chemical-gene interactions, Comparative Toxicogenomics Database
Organism: Homo sapiens

The compound results in decreased expression of mRNA:
- SPHK1 (PMID 29654831)

Compound: 2-methylestradiol (MeSH C037233)
